Pathway figure: The design and therapeutic mechanism of the multifunctional nanoplatform NPs(3-MA/siNrf2/P-18) for enhanced SDT and immune activation
Paper: Reduction-responsive RNAi nanoplatform for enhanced cancer sonoimmunotherapy via dual inhibition of mitophagy and Nrf2 pathways. Junyue Fang, et al. Theranostics. 2025;15(16). PMC12374548, S1
Possible Homo sapiens genes, matched automatically to the figure's text: GNPTAB, CDKN2C, UBE2I, MAFK, EEF1E1, ZNF197, ATRAID, LAMTOR1, TPPP2, H3P12, HMGB1, ATP8A2, CALCR, CALR, SLC6A8, TLR4, LRP1, P2RX7, GABPA, NFE2L2, CD274, PDCD1, RPL17, SNCA, SPATA2, CD8A, CD8B, MED21

Caption: Schematic illustration of the design and therapeutic mechanism of the multifunctional nanoplatform NPs(3-MA/siNrf2/P-18) for enhanced SDT and immune activation. The nanoparticle co-encapsulates 3-MA, siNrf2, and P-18, and is administered intravenously for tumor-targeted delivery. In the reductive tumor microenvironment, intracellular glutathione triggers cleavage of disulfide bonds, facilitating controlled release of the payload. Upon US irradiation, P-18 generates ROS, inducing tumor cell apoptosis. Concurrent Nrf2 silencing attenuates antioxidant defenses, while 3-MA inhibits mitophagy, disrupting mitochondrial clearance and further amplifying intracellular ROS levels. This synergistic ROS accumulation promotes ICD, characterized by the release of DAMPs that enhance DCs maturation and antigen presentation. Additionally, 3-MA downregulates PD-L1 expression via NF-κB pathway inhibition, reversing T cell exhaustion and promoting robust CD8⁺ T cell-mediated cytotoxicity. Together, this strategy enhances SDT efficacy and elicits a potent anti-tumor adaptive immune response, offering a comprehensive approach for improved cancer therapy
